Nopaline + H2O + Acceptor <=> L-Arginine + 2-Oxoglutarate + Reduced acceptor
KEGG reaction R12706

## Equation
Nopaline + H2O + Acceptor <=> L-Arginine + 2-Oxoglutarate + Reduced acceptor

## Compounds
- H2O (C00001, H2O)
- 2-Oxoglutarate (C00026, C5H6O5)
- Acceptor (C00028)
- Reduced acceptor (C00030)
- L-Arginine (C00062, C6H14N4O2)
- Nopaline (C01682, C11H20N4O6)

## Substrate-product pairs
- L-Arginine / Nopaline (RC00283)

## Pathways
- Arginine and proline metabolism (map00330)
- Metabolic pathways (map01100)

## Orthologs
- nopaline oxidase subunit A (noxA, K24952)
- nopaline oxidase subunit B (noxB, K24953)

## Comment
- nopaline oxidase
